Pathway figure: A model demonstrating the multiple platelet activation pathways inhibited by the methylated metabolites of quercetin
Paper: The Metabolites of the Dietary Flavonoid Quercetin Possess Potent Antithrombotic Activity, and Interact with Aspirin to Enhance Antiplatelet Effects. Alexander R. Stainer, et al. TH Open. 2019 Jul;3(3):e244-e258. PMC6667742, F7
Automatic matches of the figure's words to Homo sapiens gene names (unchecked): PLCG2, SYK, LAT

Caption: A model demonstrating the multiple platelet activation pathways inhibited by the methylated metabolites of quercetin. Isorhamnetin, tamarixetin, and quercetin inhibit multiple aspects of the GPVI activation pathway, including Syk and LAT phosphorylation, alpha and dense granule secretion, calcium mobilization, integrin αIIbβ3 inside-out signaling and, ultimately, aggregation (indicated by the red text ). In addition, this study demonstrates an inhibition of platelet aggregation downstream of ADP, thrombin, and U46619 stimulation. This multitude of inhibitory effects culminates in the potent inhibition observed upon treatment with isorhamnetin, tamarixetin, or quercetin, and results in attenuated thrombus formation. ADP, adenosine phosphate; GPCR, G-protein coupled receptor; GPVI, glycoprotein VI; I, isorhamnetin; IP3, inositol 1,4,5-trisphosphate; LAT, linker for activation of T cells; PLCγ2, phospholipase Cγ2; PIP2, phosphatidylinositol 4,5-bisphosphate; Q, quercetin; Syk, spleen tyrosine kinase; T, tamarixetin; TXA2, thromboxane A 2 .
